# L-rhamnose mutarotase (gene RHAM, UniProt A1AI78, HMDBP12439); also called Rhamnose 1-epimerase, Type-3 mutarotase

Organism: Escherichia coli APEC O1
EC: 5.1.3.32
Specific function: Involved in the anomeric conversion of L-rhamnose.
Domains: rhaM (PF05336)

## Pathways
L-rhamnose metabolism

## Gene Ontology
Biological process: rhamnose metabolic process
Cellular component: cytoplasm
Molecular function: L-rhamnose mutarotase activity

## References
PMID 17293413